Reaction: Levan <=> Levanbiose
KEGG reaction R11311

Equation:
Levan <=> Levanbiose

Compounds:
  Levanbiose (C01725, C12H22O11)
  Levan (C06215, C12H22O11(C6H10O5)n)

Substrate-product pairs:
  Levanbiose / Levan (RC03278)

Pathways:
  Starch and sucrose metabolism (map00500)

Enzymes:
  levanase (EC 3.2.1.65)

Orthologs:
  levanase (sacC, levB, K01212)
